RABL6: innate immunity interactions
Curated in InnateDB. Organism: Homo sapiens.

- MDFI interacts with RABL6 (physical association). pull down, T cell, embryonic kidney cell line, PMID 16189514; affinity chromatography technology, PMID 16189514